Type: peptide

Targets:
1. NOP receptor [OPRL1] (agonist; pEC50 8.7; human; PMID 9353393)
2. NOP receptor [Oprl1] (agonist, partial agonist; pKi 9.2; mouse; PMID 9353393)
3. NOP receptor [OPRL1] (agonist, partial agonist, selective; pKi 9.1-10.0; human; PMID 9353393, 12967935)

Ligand: Ac-RYYRWK-NH2